Ortholog: MoxR-like ATPase
KEGG ortholog K03924
Symbol: moxR
EC: 3.6.3.-

Functional classification
  KEGG Orthology (KO) > Not Included in Pathway or Brite > Unclassified: metabolism > Enzymes with EC numbers

Genes in model organisms
  Escherichia coli K-12 MG1655: ravA
  Bacillus subtilis subsp. subtilis 168: yeaC
  Mycobacterium tuberculosis H37Rv: moxR1, moxR3, moxR2
  Pseudomonas aeruginosa PAO1: PA2875, PA3070, PA4322
  Synechocystis sp. PCC 6803: moxR, morR

Cross-references
  COG: COG0714
